Organism: Arabidopsis thaliana
Source: PlantGSEA

Genes (229):
AT4G38060, AT5G28350, CYP89A5, AT2G37050, TIL, AT1G49580, MGT2, PKT3, ADR1-L1, RHL41, AT5G65470, AT1G76550, AT1G72900, NDB2, AT5G54940, AT3G18860, ATBFRUCT1, AT3G05500, CPK5, AT3G60420, AGP2, AT4G39670, SCL13, AT1G76970, BG_PPAP,
AT2G17190, AT4G25670, NSF, AT2G27830, DOX1, NUDT7, DELTA-OAT, MBF1C, BCS1, SNAP33, NBR1, ACX1, DJ1A, GDPD2, AT1G18470, PTR2, AT2G18670, FATB, MAP2B, AT5G58100, SAG101, EPR1, AT2G17760, TED4, AT1G31130,
AT5G54540, VPS60.1, PUP18, AT1G53430, RD19, WIH1, LTP4, RLP30, AT2G17500, AT3G09830, AT4G19920, AT5G47050, NAC2, XPO1A, AT5G10700, ACBP4, ADR1, RSH2, BTI1, AMY3, AT4G15610, AT1G56220, AT1G04810, ATSBT5.2, APX1,
AT3G29240, AGT, AT1G21680, CNGC1, sks5, AT2G45910, AGP1, CEP2, AT3G09440, SLD1, ASG1, AT1G28135, ATMAP4K ALPHA1, XTH24, AT1G19020, EXO, AT4G21660, EICBP.B, AT2G27500, SHV3, AT3G11130, AT4G14330, GRF5, AT1G25400, RLT2,
ATS9, ATG8D, CIPK1, COR47, AIR12, AT2G39650, AT5G35690, PHOS32, AT1G66880, CRY2, AT5G42050, AT3G53990, AT1G49570, SK 11, WRKY6, SSP4, AT1G52420, SYP122, DIC2, AT1G66180, PGIP2, TET8, SCL3, PELPK1, AT5G62460,
AT5G51570, BI1, ACL5, GSTF8, AT1G75900, AT3G10980, SIS, MT2A, AT5G61820, LEA4-5, LCBK1, LACS8, AT4G17900, ALA1, AT3G22620, XTH19, AT1G05340, HSPRO2, UCP5, AT3G15450, AT1G70780, AT5G66930, AT3G22600, CYP706A1, PRA8,
AGP12, CID12, TCH3, GSTU8, SKP2B, NSP5, IAA18, AT1G50630, AT3G62270, AT1G17340, AT5G16010, AT5G11730, HK3, ADC2, SEC, AT2G45600, SIP3, CDC48, DL3, SAR1, ABCA2, CHIA, LEJ1, AT1G18980, AT4G28300,
UGD2, AT1G31910, CYP79B2, TDT, AT3G17770, AT2G32150, A/N-InvC, AT2G41380, AT3G59350, AT4G24160, ALDH7B4, VSR1, AT4G29950, WNK8, TLP10, AT5G13030, ALDH5F1, DL1C, ASN1, BZIP28, RCD1, RPT2a, AT1G55450, PEN2, AT2G34930,
RGLG2, ALP, HLECRK, LACS4, HIR2, MAP18, HSP90.1, AT5G50900, FLOT1, BCA6, AT3G51370, AT3G54200, FAP1, FC1, BCB, AT1G72700, AT3G11780, iPGAM2, AT5G39590, AT5G18130, SC3, AT4G22810, AT5G57340, ACHT4, GAMMA-VPE,
AT2G41410, HSP91, AT1G36730, UCC2

Al-inducible genes identified in AFGC Microarray Experiments. (TableS1 PubmedID:12805622)

Gene list: HOEKENGA_AFGC_AL_UP
Aluminum (Al) toxicity, which is caused by the solubilization of Al3+ in acid soils resulting in inhibition of root growth and nutrient/water acquisition, is a serious limitation to crop production, because up to one-half of the world's potentially arable land is acidic. To Date, however, no Al tolerance genes have yet been cloned. The physiological mechanisms of tolerance are somewhat better understood; the major documented mechanism involves the Al-activated release of Al-binding organic acids from the root tip, preventing uptake into the primary site of toxicity. In this study, a quantitative trait loci analysis of Al tolerance in Arabidopsis was conducted, which also correlated Al tolerance quantitative trait locus (QTL) with physiological mechanisms of tolerance. The analysis identified two major loci, which explain approximately 40% of the variance in Al tolerance observed among recombinant inbred lines derived from Landsberg erecta (sensitive) and Columbia (tolerant). We characterized the mechanism by which tolerance is achieved, and we found that the two QTL cosegregate with an Al-activated release of malate from Arabidopsis roots. Although only two of the QTL have been identified, malate release explains nearly all (95%) of the variation in Al tolerance in this population. Al tolerance in Landsberg erecta x Columbia is more complex genetically than physiologically, in that a number of genes underlie a single physiological mechanism involving root malate release. These findings have set the stage for the subsequent cloning of the genes responsible for the Al tolerance QTL, and a genomics-based cloning strategy and initial progress on this are also discussed.
Authors: Liming Lai and Xijin Ge
Collection: Literature
